KPNA4
Organism: Homo sapiens

Complexes listed under this subunit:
1. KPNA4 x2 [PDB; PDB:8fzm]
2. KPNA4, RANBP3 [PDB; PDB:5xzx]
3. KPNA4 x2, SOX2 x2 [PDB; PDB:6wx8]
4. KPNA4 x2, TP53BP1 x2 [PDB; PDB:8hkw]